# (2-Aminobenzoyl)acetate
KEGG compound C21453
Also called: 2-Aminobenzoylacetate

Properties
* Formula: C9H9NO3
* Exact mass: 179.0582
* Mol weight: 179.17

Reactions
* (2-Aminobenzoyl)acetyl-CoA + H2O <=> (2-Aminobenzoyl)acetate + CoA (R11542, EC 3.1.2.32)
* S-Octanoyl-L-cysteinyl-protein + (2-Aminobenzoyl)acetate <=> 1-(2-Aminophenyl)decane-1,3-dione + CO2 + L-Cysteinyl-protein (R11589, EC 2.3.1.230)

Pathways
* Phenazine biosynthesis (map00405)
* Metabolic pathways (map01100)
* Biosynthesis of secondary metabolites (map01110)

Cross-references
* PubChem: 329728076
* PDB-CCD: 61M[PDBj]
